Curated chemical-gene interactions, Comparative Toxicogenomics Database
Organism: organism not stated

Interactions in context:
- the compound binds to and affects the activity of TLR7 protein (PMID 16361354)

Compound: S 28463 (MeSH C099445)
